Organism: Homo sapiens

Regulation collected from pathway and interaction resources:
- ATR (Serine/threonine-protein kinase ATR) acts on [this gene product] [SPIKE; PMID 17478428]
- Binding partners, no direction known: AMOT [HINT, HuRI; PMID 25281560, 33961781]; AP2M1 [HPRD, SPIKE; PMID 16189514, 16713569]; ATF7IP [HPRD, SPIKE; PMID 15231748]; CCHCR1 [HuRI, IntAct; PMID 25416956, 32296183]; CDK19 [HINT, SPIKE; PMID 32707033, 33961781, 35271311, 17145710]; IFT20 [HINT, IntAct; PMID 25281560, 33961781, 25416956]; MCRS1 [HPRD, HuRI, IntAct, SPIKE; PMID 16189514, 32296183]; MED10 [HINT, SPIKE; PMID 14576168, 14638676, 15175163, 24882805, 25281560, 33961781, 35271311, 17145710]; MED12 [HINT, IntAct; PMID 21293490, 25281560, 26496610, 33961781, 35271311]; MED13 [HINT, Lit-BM-17; PMID 25281560, 33961781, 35271311, 12421765]; MED14 [HINT, SPIKE; PMID 25281560, 33707221, 33902107, 33958484, 33961781, 35271311, 36201575, 17145710]; MED18 [BioGRID, HINT; PMID 18250152, 25281560, 33961781, 35271311]; MED19 [HINT, SPIKE; PMID 14576168, 14638676, 15175163, 21729782, 25281560, 33961781, 35271311, 17145710]; MED21 [HINT, IntAct; PMID 24882805, 25281560, 33707221, 33902107, 33958484, 33961781, 35271311, 36201575]; MED25 [HINT, SPIKE; PMID 14638676, 25281560, 33961781, 35271311]; MED26 [HINT, IntAct, SPIKE; PMID 15175163, 21729782, 24882805, 25281560, 33961781, 35271311, 17145710]; MED29 [HINT, SPIKE; PMID 14638676, 15175163, 25281560, 33961781, 35271311, 17145710]; MED9 [HINT, HPRD, IntAct, SPIKE; PMID 14638676, 15175163, 24882805, 25281560, 33707221, 33902107, 33958484, 33961781, 35271311, 36201575, 17145710]; SMARCD1 [HuRI, IntAct; PMID 25416956, 32296183]; SSX3 [HuRI, IntAct; PMID 25416956, 32296183]; SYCE2 [HINT, HuRI, IntAct; PMID 33961781, 32296183]; TNFAIP8 [HPRD, HuRI, IntAct, SPIKE; PMID 16189514, 25416956, 32296183]; TXLNA [HINT, HuRI, IntAct; PMID 25281560, 33961781, 25416956, 32296183]; TXLNB [HINT, HuRI, IntAct; PMID 33961781, 32296183]; USHBP1 [HuRI, IntAct; PMID 25416956, 32296183]

Intercellular roles and location: intracellular

Target: MED4
Identifier: Q9NPJ6
Protein name: Mediator of RNA polymerase II transcription subunit 4